# PFKL
Organism: Homo sapiens
Identifier: P17858
Protein name: ATP-dependent 6-phosphofructokinase, liver type

Regulation collected from pathway and interaction resources:
ARNT+HIF1A complex activates PFKL [SPIKE; PMID 14517667]
CCND3+CDK6 complex inhibits PFKL [SIGNOR; PMID 28607489]
IKBKE (Inhibitor of nuclear factor kappa-B kinase subunit epsilon) acts on PFKL [PhosphoPoint, SPIKE; PMID 14743216]
MAP3K3 (Mitogen-activated protein kinase kinase kinase 3) acts on PFKL [PhosphoPoint, SPIKE; PMID 14743216]
OGA (Protein O-GlcNAcase) activates PFKL [SIGNOR; PMID 26399441]
OGT (UDP-N-acetylglucosamine--peptide N-acetylglucosaminyltransferase 110 kDa subunit) inhibits PFKL [SIGNOR; PMID 22923583]
Signalling regulators without a cited paper, each activates PFKL: AKT1, ARNT, HIF1A [Wang]
Signalling regulators without a cited paper, each acts on PFKL: MAP3K8 [PhosphoPoint]; PRKACA, PRKX, PRKY [PhosphoSite, phosphoELM]
HIF1A (Hypoxia-inducible factor 1-alpha) induces transcription of PFKL [KEGG, RegNetwork, TFactS, TRED, DoRothEA confidence A; PMID 8089148]
Deglycosylation at Ser529 by OGA [SIGNOR; PMID 26399441]
Glycosylation at Ser529 by OGT [SIGNOR; PMID 22923583]
Phosphorylation at Thr773 by PRKACA [PhosphoSite, phosphoELM]; PRKX [PhosphoSite, phosphoELM]; PRKY [PhosphoSite, phosphoELM]
Binding partners, no direction known: ATN1 [HPRD, SPIKE; PMID 16713569]; COPS6 [HPRD, SPIKE; PMID 16169070, 16713569]; KRTAP4-12 [HPRD, SPIKE; PMID 16189514, 16713569]; PFKM [HPRD, Lit-BM-17, SPIKE; PMID 6444721, 21988832, 17145710]; PRPF40A [HPRD, SPIKE; PMID 15231748, 16713569]; SETD2 [KEGG]

Intercellular roles and location: ecm, extracellular, intracellular, transmembrane